Sialyl Lewis a
KEGG glycan G12794
Also called: sLea; (Gal)2 (Glc)1 (GlcNAc)1 (LFuc)1 (Neu5Ac)1 (PE)1

## Properties
Mass: 1127 (PE)
Composition: (Gal)2 (Glc)1 (GlcNAc)1 (LFuc)1 (Neu5Ac)1 (PE)1

## Classification
Tumor markers [br08442.html] > Commonly used tumor markers

## Comment
PE:Phosphatidylethanolamine

## Cross-references
GlyTouCan: G91326YS
JCGGDB: JCGG-STR011377

## References
Alon R et al. Glycolipid ligands for selectins support leukocyte tethering and rolling under physiologic flow conditions. J Immunol 154:5356-66 (1995) PMID:7537307
